Type: protein family
Organism: Homo sapiens

Curated causal relations that act on it:
- PHKG1 (Phosphorylase b kinase gamma catalytic chain, skeletal muscle/heart isoform) up-regulates the activity of [this protein family] by phosphorylation.
  Evidence (PMID 22225877; Homo sapiens, Chang cell): It is well-characterized that GP is activated by PhK-mediated serine phosphorylation at Ser-15
- PHKG2 (Phosphorylase b kinase gamma catalytic chain, liver/testis isoform) up-regulates the activity of [this protein family] by phosphorylation.
  Evidence (PMID 22225877; Homo sapiens, Chang cell): It is well-characterized that GP is activated by PhK-mediated serine phosphorylation at Ser-15
- PP1 (protein family: PPP1CC, PPP1CA, PPP1CB) down-regulates the activity of [this protein family] by dephosphorylation.
  Evidence (PMID 22225877; Homo sapiens, Chang cell): GP is the first protein whose function was discovered to be regulated by reversible protein phosphorylation, which is controlled by phosphorylase kinase (PhK) and protein phosphatase 1 (PP1). Here we report that lysine acetylation negatively regulates GP activity by both inhibiting enzyme activity directly and promoting dephosphorylation

Regulated entity: PYG
Identifier: SIGNOR-PF96
Members: PYGL, PYGB, PYGM